MNXR179285: 2TRANSKETO-RXN

Reaction: beta-D-fructose 6-phosphate (MNXM1107898) + D-glyceraldehyde 3-phosphate (MNXM1372045) = L-xylulose 5-phosphate (MNXM1238) + D-erythrose 4-phosphate (MNXM258)
Mass and charge balanced.
Compounds:
- beta-D-fructose 6-phosphate (MNXM1107898; chebi:57634), C6H11O9P, charge -2, SMILES O=P([O-])([O-])OC[C@H]1O[C@](O)(CO)[C@@H](O)[C@@H]1O
- D-glyceraldehyde 3-phosphate (MNXM1372045; chebi:59776), C3H5O6P, charge -2, SMILES O=C[C@H](O)COP(=O)([O-])[O-]
- L-xylulose 5-phosphate (MNXM1238; chebi:57829), C5H9O8P, charge -2, SMILES O=C(CO)[C@H](O)[C@@H](O)COP(=O)([O-])[O-]
- D-erythrose 4-phosphate (MNXM258; chebi:16897), C4H7O7P, charge -2, SMILES O=C[C@H](O)[C@H](O)COP(=O)([O-])[O-]
EC numbers: 2.2.1.1 (transketolase)

The same reaction in each source database:
- ModelSEED rxn30577 (2TRANSKETO-RXN; Transketolase; reac_93): D-Erythrose4-phosphate + L-Xylulose 5-phosphate = Glyceraldehyde3-phosphate + beta-D-Fructose 6-phosphate
- ModelSEED rxn33863 (Transketolase; 2TRANSKETO-RXN; JM_Cre_81): D-Erythrose4-phosphate + L-Xylulose 5-phosphate = Glyceraldehyde3-phosphate + beta-D-Fructose 6-phosphate
